APOBR: pathway-derived functional interactions
Reactome functional interaction network. Organism: Homo sapiens.

- APOBR is acted on by [expression control] PPARA.
- APOBR is functionally linked, without direction, to [same complex, shared input] APOB, APOC1, APOC4.